Target: IGSF5
Organism: Homo sapiens
Identifier: Q9NSI5
Protein name: Immunoglobulin superfamily member 5

Regulation collected from pathway and interaction resources:
- CD300A (CMRF35-like molecule 8) acts on IGSF5 [Cellinker; PMID 32589946]
- CD300C (CMRF35-like molecule 6) acts on IGSF5 [Cellinker; PMID 32589946]
- CD300LF (CMRF35-like molecule 1) acts on IGSF5 [Cellinker; PMID 32589946]
- CD320 (CD320 antigen) acts on IGSF5 [Cellinker; PMID 32589946]
- LNX1 (E3 ubiquitin-protein ligase LNX) acts on IGSF5 [Cellinker, HPRD; PMID 16832352]
- MERTK (Tyrosine-protein kinase Mer) acts on IGSF5 [Cellinker; PMID 32589946]
- Signalling regulators without a cited paper, each activates IGSF5: PARD3, PRKCA, PRKCB, PRKCD, PRKCE, PRKCG, PRKCH, PRKCQ [Wang]
- Signalling regulators without a cited paper, each inhibits IGSF5: PPP2CA, PPP2CB, PPP2R1A, PPP2R1B [Wang]
- Binding partners, no direction known: MAGI1 [HPRD, KEGG, Wang; PMID 12773569]

Intercellular roles and location: adhesion, cell adhesion, cell surface, intracellular, plasma membrane, plasma membrane transmembrane, receptor, tight junction, transmembrane